# Avermectin A2b aglycone + dTDP-L-oleandrose <=> Avermectin A2b monosaccharide + dTDP
KEGG reaction R06494

Equation:
Avermectin A2b aglycone + dTDP-L-oleandrose <=> Avermectin A2b monosaccharide + dTDP

Compounds:
  dTDP (C00363, C10H16N2O11P2)
  dTDP-L-oleandrose (C11921, C17H28N2O14P2)
  Avermectin A2b aglycone (C11956, C34H50O9)
  Avermectin A2b monosaccharide (C11958, C41H62O12)

Substrate-product pairs:
  dTDP / dTDP-L-oleandrose (RC00005)
  Avermectin A2b aglycone / Avermectin A2b monosaccharide (RC00049)

Pathways:
  Biosynthesis of 12-, 14- and 16-membered macrolides (map00522)

Enzymes:
  (EC 2.4.1.-)

Orthologs:
  dTDP-L-oleandrosyltransferase (aveBI, K14375)

Comment:
  glycosyl transferase,AveB1
